EC 3.2.1.81: beta-agarase

Reaction catalysed:
- Hydrolysis of (1->4)-beta-D-galactosidic linkages in agarose, giving the tetramer as the predominant product
Other names: agarase; endo-beta-agarase
Comments:
- Also acts on porphyran, but more slowly.
- Cleaves the beta-(1->4) linkages of agarose in a random manner with retention of the anomeric-bond configuration, producing beta-anomers that give rise progressively to alpha-anomers when mutarotation takes place.
- The end products of hydrolysis are neoagarotetraose and neoagarohexaose in the case of AgaA from the marine bacterium Zobellia galactanivorans, and neoagarotetraose and neoagarobiose in the case of AgaB.
Class: Hydrolases (EC 3.-.-.-) > Glycosylases (EC 3.2.-.-) > Glycosidases, i.e. enzymes hydrolyzing O- and S-glycosyl compounds (EC 3.2.1.-)

Swiss-Prot proteins (14 in 8 organisms):
- Agarivorans albus: P85974, agaB34 (A8W969)
- Microbulbifer thermotolerans: agaA (Q6F4N4), agaO (Q5KTI5)
- Phocaeicola plebeius (strain DSM 17135 / JCM 12973 / CCUG 54634 / M2) (Bacteroides plebeius): BACPLE_01670 (B5CY73)
- Pseudoalteromonas atlantica (Alteromonas atlantica): agrA (P13734)
- Streptomyces coelicolor (strain ATCC BAA-471 / A3(2) / M145): dagA (P07883)
- Vibrio sp. (strain JT0107): agaA (P48839), agaB (P48840)
- Wenyingzhuangia aestuarii: aga86A (A0A516RTC5)
- Zobellia galactanivorans (strain DSM 12802 / CCUG 47099 / CIP 106680 / NCIMB 13871 / Dsij): agaA (G0L322), agaB (Q9RGX8), agaC (D7GXG5), agaD (D7GXG4)
